Candidate Mus musculus genes, from OCR of the figure and alias matching: ti, nt, Ago4, Drd1

Caption: Key mechanism of actions in the plant’s canonical RdDM pathway. See the text for further information
Paper: LncRNAOmics: A Comprehensive Review of Long Non-Coding RNAs in Plants. Chinmay Saha, et al. Genes (Basel). 2025 Jul;16(7). PMC12294436, F6
Pathway figure: Key mechanism of actions in the plant’s canonical RdDM pathway
